NTH1 (SGD:S000002408)
GO-CAM causal activity model. Organism: Saccharomyces cerevisiae S288C.

Annotated activities:
- NTH1 has alpha,alpha-trehalase activity [author statement supported by traceable reference: PMID 9308367]
- NTH1 acts in trehalose catabolic process [mutant phenotype: PMID 23597844]
- NTH1 acts in cellular response to desiccation [mutant phenotype: PMID 25456447]
Other statements:
- NTH1 (located in cytoplasm) [high throughput direct assay: PMID 14562095]